Organism: Homo sapiens

Regulation collected from pathway and interaction resources:
1. hsa-miR-432 targets the mRNA of [this gene product] [miRTarBase; PMID 33593338]
2. hsa-miR-641 targets the mRNA of [this gene product] [miRTarBase; PMID 33907579]
3. hsa-miR-671-5p targets the mRNA of [this gene product] [miRTarBase; PMID 21964070]
4. Binding partners, no direction known: ZMYND10 [HuRI, IntAct; PMID 25416956, 32296183]

Intercellular roles and location: intracellular

Target: CDR1
Identifier: P51861
Protein name: Cerebellar degeneration-related antigen 1